Target: FOXM1
Organism: Homo sapiens
Identifier: Q08050
Protein name: Forkhead box protein M1

Regulation collected from pathway and interaction resources:
- CDK1 (Cyclin-dependent kinase 1) activates FOXM1 [HINT, HPRD, InnateDB, PhosphoPoint, PhosphoSite, REACH, RLIMS-P, SIGNOR, Sparser, Wang, dbPTM, iPTMnet, phosphoELM; PMID 15024056, 19737929, 23240008, 28387346, 19160488]
- GSK3B (Glycogen synthase kinase-3 beta) inhibits FOXM1 [NetworKIN, PhosphoSite, SIGNOR, Sparser; PMID 17570479, 26912724, 30201862, 32723561, 32813289]
- CDK4 (Cyclin-dependent kinase 4) activates FOXM1 [HPRD, PhosphoSite, REACH, SIGNOR, Wang, iPTMnet, phosphoELM; PMID 22094256, 23240008, 26279295, 29408328]
- PLK1 (Serine/threonine-protein kinase PLK1) activates FOXM1 [PhosphoSite, SIGNOR, SPIKE, Sparser, dbPTM, iPTMnet; PMID 19160488, 25533473, 19737929, 28387346]
- CDK2 (Cyclin-dependent kinase 2) activates FOXM1 [HPRD, InnateDB, PhosphoPoint, PhosphoSite, REACH, SIGNOR, SPIKE, Wang, iPTMnet, phosphoELM; PMID 15024056, 19737929, 28387346]
- CCNE1 (G1/S-specific cyclin-E1) activates FOXM1 [SPIKE, Wang; PMID 15024056, 16504183]
- CHEK2 (Serine/threonine-protein kinase Chk2) activates FOXM1 [PhosphoSite, SIGNOR, SPIKE, Sparser, Wang, dbPTM, iPTMnet; PMID 17101782, 23870513]
- HIPK2 (Homeodomain-interacting protein kinase 2) activates FOXM1 [REACH, SIGNOR, Sparser; PMID 33680951, 30609136]
- CCNA2+CDK2 complex activates FOXM1 [SPIKE; PMID 15024056]
- CCNB1 (G2/mitotic-specific cyclin-B1) activates FOXM1 [InnateDB, SPIKE, Wang; PMID 15024056]
- CCNB1+CDK1 complex activates FOXM1 [SIGNOR; PMID 19737929]
- CUL1+FBXW7+SKP1 complex inhibits FOXM1 [SIGNOR; PMID 26912724]
- MAP2K1 (Dual specificity mitogen-activated protein kinase kinase 1) activates FOXM1 [NCI-PID, Wang; PMID 15671063]
- MELK (Maternal embryonic leucine zipper kinase) activates FOXM1 [SIGNOR; PMID 23404835]
- SRC (Proto-oncogene tyrosine-protein kinase Src) activates FOXM1 [SIGNOR; PMID 19665017]
- USP5 (Ubiquitin carboxyl-terminal hydrolase 5) activates FOXM1 [SIGNOR; PMID 26912724]
- Signalling regulators without a cited paper, each inhibits FOXM1: BTG2, GSK3A [Wang]
- Signalling regulators without a cited paper, each activates FOXM1: CCNA2, CCND1, GCG [Wang]
- Signalling regulators without a cited paper, each acts on FOXM1: CDK6 [HPRD, PhosphoSite, iPTMnet, phosphoELM]
- MYC (Myc proto-oncogene protein) induces transcription of FOXM1 [DoRothEA-A, ExTRI, HTRI, HTRIdb, RegNetwork, TRED, TRRUST, DoRothEA confidence A; PMID 12695333, 17341548, 18798339, 20658516]
- TP53 (Cellular tumor antigen p53) represses transcription of FOXM1 [GEREDB, TRRUST, DoRothEA confidence D; PMID 19749794, 19806025, 21518729]
- E2F1 (Transcription factor E2F1) induces transcription of FOXM1 [ARACNe-GTEx, ExTRI, KEGG, NTNU.Curated, TRRUST, DoRothEA confidence A; PMID 21518729, 22802261]
- ESR1 (Estrogen receptor) induces transcription of FOXM1 [ExTRI, NTNU.Curated; PMID 20208560, 21763263]
- HIF1A (Hypoxia-inducible factor 1-alpha) induces transcription of FOXM1 [DoRothEA-A, ExTRI, HTRI, HTRIdb, NTNU.Curated, TFe, DoRothEA confidence A; PMID 19097132, 22831955]
- SP1 (Transcription factor Sp1) induces transcription of FOXM1 [ExTRI, NTNU.Curated, TRRUST, DoRothEA confidence D; PMID 20372080, 23598278]
- ATM (Serine-protein kinase ATM) induces transcription of FOXM1 [TRRUST; PMID 21518729]
- E2F4 (Transcription factor E2F4) induces transcription of FOXM1 [DoRothEA-A, ENCODE-proximal, HTRIdb, KEGG, PAZAR, ReMap, DoRothEA confidence A; PMID 17531812]
- ESR2 (Estrogen receptor beta) represses transcription of FOXM1 [ExTRI, NTNU.Curated; PMID 21763263]
- FLI1 (Friend leukemia integration 1 transcription factor) induces transcription of FOXM1 [TRRUST, DoRothEA confidence D; PMID 23365673]
- FOXM1 (Forkhead box protein M1) induces transcription of FOXM1 [NTNU.Curated; PMID 1732730]
- FOXO3 (Forkhead box protein O3) represses transcription of FOXM1 [ExTRI, GEREDB, TRRUST, DoRothEA confidence D; PMID 19276163]
- GLI1 (Transcription activator GLI1) induces transcription of FOXM1 [Pavlidis2021, TFactS; PMID 12183437]
- HSF1 (Heat shock factor protein 1) induces transcription of FOXM1 [ExTRI, NTNU.Curated; PMID 23192351]
- KLF4 (Krueppel-like factor 4) represses transcription of FOXM1 [ExTRI, NTNU.Curated; PMID 23598278]
- NR1H2 (Oxysterols receptor LXR-beta) represses transcription of FOXM1 [ExTRI, NTNU.Curated; PMID 23812424]
- NR1H3 (Oxysterols receptor LXR-alpha) represses transcription of FOXM1 [ExTRI, NTNU.Curated; PMID 23812424]
- NR1I3 (Nuclear receptor subfamily 1 group I member 3) induces transcription of FOXM1 [ExTRI, NTNU.Curated; PMID 18798339]
- STAT3 (Signal transducer and activator of transcription 3) induces transcription of FOXM1 [Pavlidis2021; PMID 23110199]
- TEAD1 (Transcriptional enhancer factor TEF-1) induces transcription of FOXM1 [SIGNOR; PMID 22286761]
- TWIST1 (Twist-related protein 1) induces transcription of FOXM1 [ExTRI, NTNU.Curated; PMID 24204899]
- Transcription factors without a cited paper, each regulates transcription of FOXM1: E2F2 [ARACNe-GTEx, HOCOMOCO, KEGG, DoRothEA confidence B]
- hsa-miR-370-3p targets the mRNA of FOXM1 [miRTarBase; PMID 22900969, 23576572, 24055400, 26617733]
- hsa-miR-149 targets the mRNA of FOXM1 [miRTarBase; PMID 23762558, 27415661]
- hsa-miR-4521 targets the mRNA of FOXM1 [miRTarBase; PMID 31541075, 33407516]
- hsa-miR-1179 targets the mRNA of FOXM1 [miRTarBase; PMID 31951855]
- hsa-miR-134-3p targets the mRNA of FOXM1 [miRTarBase; PMID 31934035]
- hsa-miR-134-5p targets the mRNA of FOXM1 [miRTarBase; PMID 23010597]
- hsa-miR-194-5p targets the mRNA of FOXM1 [miRTarBase; PMID 24748184]
- hsa-miR-21* targets the mRNA of FOXM1 [miRTarBase; PMID 32782495]
- hsa-miR-215-3p targets the mRNA of FOXM1 [miRTarBase; PMID 31607224]
- hsa-miR-320b targets the mRNA of FOXM1 [miRTarBase; PMID 33782807]
- hsa-miR-4756-3p targets the mRNA of FOXM1 [miRTarBase; PMID 31554904]
- hsa-miR-509-3-5p targets the mRNA of FOXM1 [miRTarBase; PMID 27035590]
- hsa-miR-552-3p targets the mRNA of FOXM1 [miRTarBase; PMID 33867818]
- hsa-miR-637 targets the mRNA of FOXM1 [miRTarBase; PMID 34519627]
- Phosphorylation at Ser4 by CDK4 [PhosphoSite, SIGNOR; PMID 22094256]
- Phosphorylation at Ser35 by CDK4 [PhosphoSite]
- Phosphorylation at Ser251 by CDK1 [SIGNOR; PMID 19737929]; CCNB1 [SIGNOR; PMID 19737929]
- Phosphorylation at Ser361 by CHEK2 [PhosphoSite]
- Phosphorylation at Ser376 by CHEK2 [PhosphoSite, SIGNOR, dbPTM; PMID 17101782]
- Phosphorylation at Ser451 by CDK4 [PhosphoSite]; CDK6 [PhosphoSite]
- Phosphorylation at Ser474 by GSK3B [PhosphoSite]
- Phosphorylation at Ser489 by CDK4 [PhosphoSite]; CDK6 [PhosphoSite]
- Phosphorylation at Ser508 by CDK4 [PhosphoSite]; CDK6 [PhosphoSite]
- Phosphorylation at Thr510 by CDK4 [PhosphoSite]; CDK6 [PhosphoSite]
- Phosphorylation at Ser522 by CDK4 [PhosphoSite]; CDK6 [PhosphoSite]
- Phosphorylation at Ser527 by CDK4 [PhosphoSite]; CDK6 [PhosphoSite]
- Phosphorylation at Ser546 by CDK4 [PhosphoSite]; CDK6 [PhosphoSite]
- Phosphorylation at Thr548 by CDK4 [PhosphoSite]; CDK6 [PhosphoSite]
- Phosphorylation at Ser560 by CDK4 [PhosphoSite]; CDK6 [PhosphoSite]
- Phosphorylation at Thr596 by CDK1 [KEA, PhosphoSite, phosphoELM; PMID 15024056]; CDK2 [KEA, PhosphoSite, phosphoELM; PMID 15024056]
- Phosphorylation at Thr600 by CDK1 [PhosphoSite, REACH, Sparser; PMID 23240008]; CDK4 [PhosphoSite, REACH; PMID 29408328]; CDK6 [PhosphoSite]
- Phosphorylation at Thr611 by CDK1 [HPRD, KEA, PhosphoSite, REACH, RLIMS-P, SIGNOR, Sparser, dbPTM; PMID 15024056, 19737929, 23240008, 28387346, 19160488]; CDK2 [HPRD, KEA, REACH, SIGNOR; PMID 15024056, 28387346]; CCNB1 [SIGNOR; PMID 19737929]; CDK4 [PhosphoSite, SIGNOR; PMID 22094256]; CDK6 [PhosphoSite]
- Phosphorylation at Thr620 by CDK1 [PhosphoSite, RLIMS-P; PMID 23240008]; CDK4 [PhosphoSite, SIGNOR; PMID 22094256]; CDK6 [PhosphoSite]
- Phosphorylation at Thr627 by CDK4 [PhosphoSite, SIGNOR; PMID 22094256]; CDK6 [PhosphoSite]
- Phosphorylation at Thr638 by CDK4 [PhosphoSite]; CDK6 [PhosphoSite]
- Phosphorylation at Thr649 by CDK1 [HPRD, KEA, PhosphoSite, phosphoELM; PMID 15024056]; CDK2 [HPRD, KEA, PhosphoSite, phosphoELM; PMID 15024056]; CDK4 [HPRD, PhosphoSite, phosphoELM]; CDK6 [HPRD, PhosphoSite, phosphoELM]
- Phosphorylation at Thr658 by CDK4 [HPRD, PhosphoSite, phosphoELM]; CDK6 [HPRD, PhosphoSite, phosphoELM]
- Phosphorylation at Thr665 by CDK4 [HPRD, PhosphoSite, phosphoELM]; CDK6 [HPRD, PhosphoSite, phosphoELM]
- Phosphorylation at Ser693 by CDK1 [dbPTM; PMID 19160488]
- Phosphorylation at Ser704 by CDK4 [PhosphoSite]; CDK6 [PhosphoSite]
- Phosphorylation at Ser724 by PLK1 [PhosphoSite]
- Phosphorylation at Ser730 by PLK1 [PhosphoSite, SIGNOR, dbPTM; PMID 19737929, 19160488]
- Phosphorylation at Ser739 by PLK1 [PhosphoSite, SIGNOR, Sparser, dbPTM; PMID 19737929, 28387346, 19160488]
- Phosphorylation at Ser742 by CDK4 [HPRD, PhosphoSite, phosphoELM]; CDK6 [HPRD, PhosphoSite, phosphoELM]
- Binding partners, no direction known: CDKN2A [SPIKE, Wang; PMID 15082532]; CDKN2A [SPIKE, Wang; PMID 15082532]; CREBBP [HPRD, InnateDB, SPIKE; PMID 15024056]; RB1 [InnateDB, SPIKE; PMID 15024056, 16913845]; RBP3 [KEGG]; SP1 [SPIKE, Wang; PMID 17141659]

Intercellular roles and location: intracellular, transmembrane